Dynamic CREB family activity drives segmentation and posterior polarity specification in mammalian somitogenesis.
Dynamic CREB family activity drives segmentation and posterior polarity specification in mammalian somitogenesis. T. Peter Lopez, et al. Proc Natl Acad Sci U S A. 2013 May 28;110(22):E2019-E2027. PMC3670316, F7

The CREB family forms a core segmentation module in somitogenesis. In our model depicted at Phase 3, CREB family activity (P-CREB) oscillation (in green) has critical roles in somitogenesis: to mediate Wnt3a signaling at the anterior end of its gradient (blue) in the P-CREB domain (green/blue hatched marks), coordinate the segmentation machinery in region II, and maintain somite epithelium. In WT (magnified, Middle), P-CREB (green area) directly regulates the expression of Dll-1 at S−2/S−1 and mediates the expression of Tbx6. In turn, Dll-1/Notch signaling and Tbx6 synergize to activate Mesp2 to define the anterior somite half (white band) of S−1. Tbx6 and Mesp2 subsequently activate Ripply2 to refine Mesp2 expression. The coordination of P-CREB and Mesp2 in region II drives the formation of somite boundaries and A/P patterning at S-1 and S0. Black dotted line marks the future somite boundary. (Bottom) In the CREB family mutant, there are reduced Dll-1/Notch signaling and Tbx6 expression, sustained albeit at a lower level of Mesp2 stripe, and loss of Ripply2, leading to anteriorized somites. Blue text represents Wnt-regulated genes. Light text represents reduced expression. Symbols in regulatory loop: arrow for direct activation, dotted arrow for indirect or unknown activation, T for inhibition, and X for lost regulatory pathway or gene expression. A, anterior somite half; P, posterior somite half.

Automatic matches of the figure's words to Homo sapiens gene names (unchecked): WNT3A, MESP2, TBX6, RIPPLY2
